MEP3 (SGD:S000006342)
GO-CAM causal activity model. Organism: Saccharomyces cerevisiae S288C.

Annotated activities:
- MEP3 has ammonium channel activity [mutant phenotype: PMID 9234685]
- MEP3 acts in nitrogen utilization [mutant phenotype: PMID 9234685]
- MEP3 acts in ammonium transmembrane transport [mutant phenotype: PMID 9234685]
Other statements:
- MEP3 (located in endoplasmic reticulum) [high throughput direct assay: PMID 26928762]